Published model iRS605_fixed: Methylglyoxal Metabolism
Organism: an organism that the file does not name
1 reaction.
The model file names no subsystems; reactions are grouped by the subsystem or pathway that their identifiers have in BiGG, VMH, KEGG or MetaCyc, so a group may be only a fragment of its pathway.

reaction | equation | compartment | EC | gene rule | PMID
hydroxyacylglutathione hydrolase | H2O + (R)-S-Lactoylglutathione → Reduced glutathione + H+ + D-Lactate | cytosol | 3.1.2.6 | - | -